Lipopolysaccharide biosynthesis in Acidithiobacillus ferrooxidans (strain ATCC 53993 / BNL-5-31) (Leptospirillum ferrooxidans (ATCC 53993))

Class: Bacterial outer membrane biogenesis

Member: 2-dehydro-3-deoxyphosphooctonate aldolase, gene kdsA (Lferr_0974), UniProt B5EPM6, EC 2.5.1.55
  D-arabinose 5-phosphate + phosphoenolpyruvate + H2O = 3-deoxy-alpha-D-manno-2-octulosonate-8-phosphate + phosphate [RHEA:14053]
  Location: Cytoplasm
  Evidence for the pathway: by sequence model
Member: 3-deoxy-manno-octulosonate cytidylyltransferase, gene kdsB (Lferr_0651), UniProt B5EMX4, EC 2.7.7.38
  3-deoxy-alpha-D-manno-oct-2-ulosonate + CTP = CMP-3-deoxy-beta-D-manno-octulosonate + diphosphate [RHEA:23448]
  Location: Cytoplasm
  Evidence for the pathway: by sequence model
